EC 2.4.1.63: linamarin synthase

Class: Transferases (EC 2.-.-.-) > Glycosyltransferases (EC 2.4.-.-) > Hexosyltransferases (EC 2.4.1.-)
Reaction catalysed:
- 2-hydroxy-2-methylpropanenitrile + UDP-alpha-D-glucose = linamarin + UDP + H(+)
Rhea reactions: 2-hydroxy-2-methylpropanenitrile + UDP-alpha-D-glucose = linamarin + UDP + H(+) (RHEA:20009)
Comments:
- Glucosylates the cyanohydrins of butanone and pentan-3-one as well as that of acetone.

Swiss-Prot proteins (2 in 1 organisms):
- Manihot esculenta (Cassava) (Jatropha manihot): UGT85K4 (G3FIN8), UGT85K5 (G3FIN9)
